# Satratoxin H
KEGG compound C20017

## Properties
* Formula: C29H36O9
* Exact mass: 528.2359
* Mol weight: 528.59

## Classification
* Natural toxins > Fungal toxins > Mycotoxins > Trichothecenes

## Cross-references
* CAS: 53126-64-0
* PubChem: 135626483
* ChEBI: 138853
* KNApSAcK: C00012628
